Caption: Analysis of DEGs related to GA synthesis and signal pathways. (A) DEGs in the GA synthesis pathway. (B) DEGs in GA signaling pathway. GGPS, geranylgeranyl pyrophosphate synthase; KO, ent-kaurene oxidase; KAO, ent-kaurenoic acid oxidase; GA20ox, gibberellin 20 oxidase; GA2ox, gibberellin 2-β-dioxygenase; GID1, gibberellin Insensitive Dwarf1; GAI, gibberellin-acid Insensitive; GID2, gibberellin Insensitive Dwarf2.
Paper: Gibberellin-related genes regulate dwarfing mechanism in wintersweet. Ting Zhu, et al. Front Plant Sci. 2022;13:1010896. PMC9549245, F4
Pathway figure: Gibberellin-related genes regulate dwarfing mechanism in wintersweet
